Pentose Phosphate Pathway in Shigella boydii CDC 3083-94
Subsystem of iSbBS512_1146, a genome-scale metabolic model of Shigella boydii CDC 3083-94. It holds 12 reactions and 13 genes.

1. Glucose 6-phosphate dehydrogenase, EC 1.1.1.363, 1.1.1.49
   D-Glucose 6-phosphate + NADP+ <=> 6-phospho-D-glucono-1,5-lactone + H+ + NADPH  (cytosol)
   Genes: zwf
   Rhea 15842, 15843; KEGG R00835; MetaNetX MNXR99907

2. 6-phosphogluconolactonase, EC 3.1.1.31
   6-phospho-D-glucono-1,5-lactone + H2O => 6-Phospho-D-gluconate + H+  (cytosol)
   Genes: pgl
   Rhea 12559, 12556; KEGG R02035; MetaNetX MNXR102539

3. 6-phosphogluconate dehydratase, EC 4.2.1.12
   6-Phospho-D-gluconate => 2-Dehydro-3-deoxy-D-gluconate 6-phosphate + H2O  (cytosol)
   Genes: edd
   Rhea 17280, 17278; KEGG R02036; MetaNetX MNXR97898

4. 2-dehydro-3-deoxy-phosphogluconate aldolase, EC 4.1.2.14, 4.1.2.55
   2-Dehydro-3-deoxy-D-gluconate 6-phosphate => Glyceraldehyde 3-phosphate + Pyruvate  (cytosol)
   Genes: eda
   Rhea 17092, 17091; KEGG R05605; MetaNetX MNXR97897

5. Transaldolase, EC 2.2.1.2
   Glyceraldehyde 3-phosphate + Sedoheptulose 7-phosphate <=> D-Erythrose 4-phosphate + D-Fructose 6-phosphate  (cytosol)
   Genes: tal1 or tal2
   Rhea 17056, 17055; KEGG R01827; MetaNetX MNXR104715

6. Sedoheptulose 1,7-bisphosphate D-glyceraldehyde-3-phosphate-lyase, EC 4.1.2.13
   Sedoheptulose 1,7-bisphosphate <=> Dihydroxyacetone phosphate + D-Erythrose 4-phosphate  (cytosol)
   Genes: fbaA
   Rhea 30167, 30170; KEGG R01829; MetaNetX MNXR99461

7. Transketolase, EC 2.2.1.1
   D-Erythrose 4-phosphate + D-Xylulose 5-phosphate <=> D-Fructose 6-phosphate + Glyceraldehyde 3-phosphate  (cytosol)
   Genes: tktA or tkt
   Rhea 27627, 27628; KEGG R01830; MetaNetX MNXR104869

8. Transketolase, EC 2.2.1.1
   Alpha-D-Ribose 5-phosphate + D-Xylulose 5-phosphate <=> Glyceraldehyde 3-phosphate + Sedoheptulose 7-phosphate  (cytosol)
   Genes: tktA or tkt
   MetaNetX MNXR104868

9. Phosphofructokinase (s7p), EC 2.7.1.11
   ATP + Sedoheptulose 7-phosphate => ADP + H+ + Sedoheptulose 1,7-bisphosphate  (cytosol)
   Genes: pfkA
   Rhea 31445, 31446; KEGG R01843; MetaNetX MNXR102510

10. Phosphogluconate dehydrogenase, EC 1.1.1.44, 1.1.1.351
   6-Phospho-D-gluconate + NADP+ => CO2 + NADPH + D-Ribulose 5-phosphate  (cytosol)
   Genes: gnd
   Rhea 10116, 10117; KEGG R01528; MetaNetX MNXR100389

11. Ribulose 5-phosphate 3-epimerase, EC 5.1.3.1
   D-Ribulose 5-phosphate <=> D-Xylulose 5-phosphate  (cytosol)
   Genes: rpe
   Rhea 13677, 13680; KEGG R01529; MetaNetX MNXR104083

12. Ribose-5-phosphate isomerase, EC 5.3.1.6
   Alpha-D-Ribose 5-phosphate <=> D-Ribulose 5-phosphate  (cytosol)
   Genes: rpiA
   MetaNetX MNXR104084